KATNAL1: pathway-derived functional interactions
Reactome functional interaction network. Organism: Homo sapiens.

- KATNAL1 is acted on by [expression control] YY1.